Fulminant Hepatic Failure with Cerebral Edema
Organism: Homo sapiens
Source: DisGeNet, disease

Members (13):
1. GABRA1, GABRB1, GABRG2, GC, GLUL, LTA, MAOA, MAOB, NOS1, OPRM1, PRKDC, TNF, TSPO